Organism: Homo sapiens
Assembly: Heterododecamer

Components:
- DYNLT1 (Dynein light chain Tctex-type 1, UniProt P63172), 2 copies
- DYNC1I2 (Cytoplasmic dynein 1 intermediate chain 2, UniProt Q13409), 2 copies
- DYNC1H1 (Cytoplasmic dynein 1 heavy chain 1, UniProt Q14204), 2 copies
- DYNLL2 (Dynein light chain 2, cytoplasmic, UniProt Q96FJ2), 2 copies
- DYNLRB1 (Dynein light chain roadblock-type 1, UniProt Q9NP97), 2 copies
- DYNC1LI1 (Cytoplasmic dynein 1 light intermediate chain 1, UniProt Q9Y6G9), 2 copies

Disease: CHARCOT-MARIE-TOOTH DISEASE, AXONAL, TYPE 2O [MIM:614228; MONDO:0018993]: An axonal form of Charcot-Marie-Tooth disease, a disorder of the peripheral nervous system, characterized by progressive weakness and atrophy, initially of the peroneal muscles and later of the distal muscles of the arms. Charcot-Marie-Tooth disease is classified in two main groups on the basis of electrophysiologic properties and histopathology: primary peripheral demyelinating neuropathies (designated CMT1 when they are dominantly inherited) and primary peripheral axonal neuropathies (CMT2). Neuropathies of the CMT2 group are characterized by signs of axonal degeneration in the absence of obvious myelin alterations, normal or slightly reduced nerve conduction velocities, and progressive distal muscle weakness and atrophy.
PDB structures: 5OWO, 6F1V
Evidence: biological system reconstruction evidence based on paralogy evidence used in manual assertion (ECO:0005546)
References: PMID 19229290, PMID 36973253, PMID 24986880, PMID 33957056, PMID 30016153, PMID 35006274

Complex: Dynein-1 complex, variant 12
Complex Portal accession: CPX-26381

Multi-protein molecular motor. Dynein-1 is one of three major classes of dynein, which share a conserved motor domain that couples ATP hydrolysis with conformational changes to power intracellular retrograde movement of cargoes including vesicles and organelles along microtubules within the cytoplasm. Depletion of DYNC1LI1 present in this complex is thought to reduce dynein-1 binding to spindle assembly checkpoint proteins which ensure correct orientation of sister chromatids needed for the proper segregation during anaphase. Mutations in DYNC1H1 have been implicated in neurological disorders including an axonal form of Charcot-Marie-Tooth disease.

Properties: Roughly around 1.4MDa, Dynein-1 is composed of 12 copies of six different proteins in humans. Dynein-1 is typically composed of three types of light chains (LC) commonly shared between dyneins, and three chains specific to dynein-1, which includes the force-generating motor-domain-containing heavy chains DYNC1H1 with a ring of six ATPases associated with diverse cellular activities (AAA+) modules. The other components arise from a pool of two LC-intermediates, DYNC1LI1/2, four LCs DYNLRB1/2, DYNLL1/2, DYNLT1/3, and two different intermediate chains (ICs), DYNC1I1 and DYNC1I2. The Light ICs serve as a major binding interface for cargo-adaptor proteins, the ICs interact with dynactin (CPX-26352) while the LCs are reported to bind to distinct cargo protein subsets to create diversity in cargo-dynein interactions.

Gene Ontology: microtubule binding (GO:0008017); cytoplasmic dynein complex (GO:0005868); positive regulation of intracellular transport (GO:0032388); positive regulation of mitotic cell cycle spindle assembly checkpoint (GO:0090267); cytoskeletal motor activity (GO:0003774)